RHEA:42136: an N-acylsphinganine + a 1,2-diacyl-sn-glycero-3-phosphoethanolamine = an N-acylsphinganine-1-phosphoethanolamine + a 1,2-diacyl-sn-glycerol

Participants:
- an N-acylsphinganine [N-acylsphinganine]: CHEBI:31488; formula C19H38NO3R, charge 0; SMILES [1*]C(=O)N[C@@H](CO)[C@H](O)CCCCCCCCCCCCCCC
- a 1,2-diacyl-sn-glycero-3-phosphoethanolamine [1,2-diacyl-sn-glycero-3-phosphoethanolamine zwitterion]: CHEBI:64612; formula C7H12NO8PR2, charge 0; SMILES [1*]C(=O)OC[C@H](COP(=O)([O-])OCC[NH3+])OC([2*])=O
- an N-acylsphinganine-1-phosphoethanolamine [N-acylsphinganine-1-phosphoethanolamine zwitterion]: CHEBI:78655; formula C21H44N2O6PR, charge 0; SMILES *C(=O)N[C@@H](COP(=O)([O-])OCC[NH3+])[C@H](O)CCCCCCCCCCCCCCC
- a 1,2-diacyl-sn-glycerol [1,2-diacyl-sn-glycerol]: CHEBI:17815; formula C5H6O5R2, charge 0; SMILES [1*]C(=O)OC[C@H](CO)OC([2*])=O
Reaction SMILES (left to right): [1*]C(=O)N[C@@H](CO)[C@H](O)CCCCCCCCCCCCCCC.[1*]C(=O)OC[C@H](COP(=O)([O-])OCC[NH3+])OC([2*])=O>>*C(=O)N[C@@H](COP(=O)([O-])OCC[NH3+])[C@H](O)CCCCCCCCCCCCCCC.[1*]C(=O)OC[C@H](CO)OC([2*])=O
Status: approved, chemically balanced.
General form of 1 reaction(s):
- N-hexadecanoylsphinganine + a 1,2-diacyl-sn-glycero-3-phosphoethanolamine = N-hexadecanoyl-sphinganine-1-phosphoethanolamine + a 1,2-diacyl-sn-glycerol (RHEA:42128)

Enzymes curated in Swiss-Prot (10 proteins, 6 organisms):
- Drosophila melanogaster (Fruit fly): SMSr, Ceramide phosphoethanolamine synthase (Q9VS60; physiological direction left-to-right; experimental; PMID:19506037)
- Homo sapiens (Human): SGMS2, Phosphatidylcholine:ceramide cholinephosphotransferase 2 (Q8NHU3; physiological direction left-to-right; experimental; PMID:19454763, PMID:14685263); SAMD8, Sphingomyelin synthase-related protein 1 (Q96LT4; physiological direction left-to-right; experimental; PMID:19506037)
- Macaca fascicularis (Crab-eating macaque) (Cynomolgus monkey): SGMS2, Phosphatidylcholine:ceramide cholinephosphotransferase 2 (Q4R763; physiological direction left-to-right; by similarity)
- Mus musculus (Mouse): Sgms2, Phosphatidylcholine:ceramide cholinephosphotransferase 2 (Q9D4B1; physiological direction left-to-right; by similarity); Samd8, Sphingomyelin synthase-related protein 1 (Q9DA37; physiological direction left-to-right; by similarity)
- Rattus norvegicus (Rat): Sgms2, Phosphatidylcholine:ceramide cholinephosphotransferase 2 (Q4JM44; physiological direction left-to-right; by similarity)
- Trypanosoma brucei brucei: SLS2, Phosphatidylethanolamine:ceramide ethanolaminephosphotransferase (B3A0M0; physiological direction left-to-right; curator inference; PMID:20457606); SLS3, Phosphatidylcholine:ceramide cholinephosphotransferase 3 (B3A0M1; physiological direction left-to-right; curator inference; PMID:20457606); SLS4, Phosphatidylcholine:ceramide cholinephosphotransferase 4 (B3A0M2; physiological direction left-to-right; curator inference; PMID:18699867)

Literature: PMID:18699867, PMID:19454763
